Aldh9a1 (MGI:MGI:1861622)
GO-CAM causal activity model. Organism: Mus musculus.

Annotated activities:
- Aldh9a1 acts causally upstream of or within carnitine metabolic process [direct assay: PMID 10702312]
- Aldh9a1 has oxidoreductase activity, acting on the aldehyde or oxo group of donors, NAD or NADP as acceptor [direct assay: PMID 10702312]
Other statements:
- Aldh9a1 (located in cytosol) [direct assay: PMID 10702312]
- Aldh9a1 (located in mitochondrion) [high throughput direct assay: PMID 18614015]